MMP10: innate immunity interactions
Curated in InnateDB. Organism: Homo sapiens.

- MMP10 physically associates with ADAMTSL1 (physical association). peptide array, PMID 24281761